Possible Homo sapiens genes, matched automatically to the figure's text: IRS1, IRS2, FOXO1

Caption: SGA-induced impairment in hepatic insulin signaling and glucose metabolism. SGAs impact the insulin signaling pathway at two levels: inhibition of IRS-1/2 phosphorylation and inhibition of AKT and GSK3 phosphorylation, with H1R antagonism being the proposed SGA target in insulin signaling impairment. Antagonism of 5-HT1 and 5-HT2A and inhibition of glycogen phosphorylase (GP) would decrease glycogen synthesis, an effect also enhanced by inhibition of glycogen synthase (GS). Both inhibition of glycogen synthesis and stimulation of gluconeogenesis by SGAs increase the hepatic glucose output (HGO), leading to an increase in blood glucose levels. SGAs have been also shown to activate both hepatic catabolic (AMPK) and anabolic (mTORC1) pathways and also induce ROS production and mitochondrial dysfunction.
Paper: Second-Generation Antipsychotics and Dysregulation of Glucose Metabolism: Beyond Weight Gain. Diana Grajales, et al. Cells. 2019 Nov;8(11):1336. PMC6912706, F2
Pathway figure: SGA-induced impairment in hepatic insulin signaling and glucose metabolism
